Organism: Methylorubrum populi (strain ATCC BAA-705 / NCIMB 13946 / BJ001) (Methylobacterium populi)

Sub-pathway: (S)-dihydroorotate from bicarbonate
Step 2 of 3: Aspartate carbamoyltransferase catalytic subunit, gene pyrB (Mpop_3512), UniProt B1ZLL0, EC 2.1.3.2
  carbamoyl phosphate + L-aspartate = N-carbamoyl-L-aspartate + phosphate + H(+) [RHEA:20013]
  Function: Catalyzes the condensation of carbamoyl phosphate and aspartate to form carbamoyl aspartate and inorganic phosphate, the committed step in the de novo pyrimidine nucleotide biosynthesis pathway.
  Evidence for the pathway: by sequence model

Sub-pathway: UMP from orotate
Step 1 of 2: Orotate phosphoribosyltransferase, gene pyrE (Mpop_3390), UniProt B1ZJQ5, EC 2.4.2.10
  orotidine 5'-phosphate + diphosphate = orotate + 5-phospho-alpha-D-ribose 1-diphosphate [RHEA:10380]
  Cofactors: Mg(2+)
  Function: Catalyzes the transfer of a ribosyl phosphate group from 5-phosphoribose 1-diphosphate to orotate, leading to the formation of orotidine monophosphate (OMP).
  Evidence for the pathway: by sequence model
Step 2 of 2: Orotidine 5'-phosphate decarboxylase, gene pyrF (Mpop_1518), UniProt B1ZFB1, EC 4.1.1.23
  orotidine 5'-phosphate + H(+) = UMP + CO2 [RHEA:11596]
  Evidence for the pathway: by sequence model

Pathway: UMP biosynthesis via de novo pathway (pyrimidine metabolism) in Methylorubrum populi (strain ATCC BAA-705 / NCIMB 13946 / BJ001) (Methylobacterium populi).
